Reaction: (1E)-4-oxobut-1-ene-1,2,4-tricarboxylate (MNXM162444) + 2 H(+) (MNXM1) = 3,4,5-trihydroxybenzoate (MNXM670) + O2 (MNXM735438)
Mass and charge balanced.
Compounds:
- (1E)-4-oxobut-1-ene-1,2,4-tricarboxylate (MNXM162444; chebi:57471), C7H3O7, charge -3, SMILES O=C([O-])/C=C(\CC(=O)C(=O)[O-])C(=O)[O-]
- H(+) (MNXM1; mnx:PROTON), H, charge 1, SMILES [H+]
- 3,4,5-trihydroxybenzoate (MNXM670; chebi:16918), C7H5O5, charge -1, SMILES O=C([O-])C1=CC(O)=C(O)C(O)=C1
- O2 (MNXM735438; chebi:15379), O2, charge 0, SMILES O=O

The same reaction in each source database:
- KEGG: Gallate + Oxygen <=> (1E)-4-Oxobut-1-ene-1,2,4-tricarboxylate
- MetaCyc: gallate + dioxygen => (1E)-4-oxobut-1-ene-1,2,4-tricarboxylate + 2 H+
- Rhea: 3,4,5-trihydroxybenzoate + O2 = (1E)-4-oxobut-1-ene-1,2,4-tricarboxylate + 2 H(+)
- ModelSEED: O2 + Gallate = 2 H+ + 4-Oxalomesaconate

Names: gallate:oxygen oxidoreductase; GalA; R09565; gallate dioxygenase; protocatechuate 4,5-dioxygenase
EC numbers: 1.13.11.57 (gallate dioxygenase); 1.13.11.8 (protocatechuate 4,5-dioxygenase)
Source identifiers: KEGG R09565, MetaCyc GALLATE-DIOXYGENASE-RXN, Rhea 28927, ModelSEED rxn16409
MetaNetX MNXR126353
